Transcription factor: PLAGL1 (PLAG1 like zinc finger 1)
Species: Homo sapiens
Database: CollecTRI
Content: signed transcription factor to target gene interactions collected from curated and text-mined resources

Activated targets (3):
- ABCC6 (ATP binding cassette subfamily C member 6): DoRothEA-A, HTRI, SIGNOR, TRRUST; PMID 18850323
- TP53 (tumor protein p53): ExTRI, GEREDB; PMID 11360197, 22001409
- CDKN1A (cyclin dependent kinase inhibitor 1A): ExTRI, GEREDB, NTNU curated; PMID 18644983, 18663001, 22001409

Repressed targets (2):
- SDHB (succinate dehydrogenase complex iron sulfur subunit B): ExTRI, TRRUST; PMID 19423711
- SORD (sorbitol dehydrogenase): ExTRI, NTNU curated; PMID 19423711

Targets with no sign in the literature, counted as activated by default (15):
- ABCC3 (ATP binding cassette subfamily C member 3): ExTRI; PMID 20363751
- ADCYAP1 (adenylate cyclase activating polypeptide 1): ExTRI; PMID 19346254
- APAF1 (apoptotic peptidase activating factor 1): ExTRI; PMID 11896574
- CDKN1C (cyclin dependent kinase inhibitor 1C): GEREDB; PMID 15888726
- CDKN2A (cyclin dependent kinase inhibitor 2A): HTRI; PMID 19340300
- IGF2 (insulin like growth factor 2): ExTRI; PMID 16940178
- INS (insulin): ExTRI; PMID 20363751
- KAT2B (lysine acetyltransferase 2B): ExTRI; PMID 18663001
- MYH6 (myosin heavy chain 6): ExTRI; PMID 20167925
- NPPA (natriuretic peptide A): ExTRI; PMID 20167925
- PLAGL1 (PLAG1 like zinc finger 1): ExTRI; PMID 20363751, 21148752, 21546906
- PPARG (peroxisome proliferator activated receptor gamma): ExTRI; PMID 17178896
- SLC2A4 (solute carrier family 2 member 4): ExTRI; PMID 20363751
- SOCS3 (suppressor of cytokine signaling 3): ExTRI; PMID 23630160
- TGFBR2 (transforming growth factor beta receptor 2): ExTRI; PMID 17559664
